Dithiothreitol
Mesocricetus auratus, Comparative Toxicogenomics Database, MeSH D004229

Dithiothreitol results in increased expression of protein modified form:
- EIF2S1 (PMID 28241074)

Effects on cell and tissue processes:
- Dithiothreitol results in increased negative regulation of translation, in Kidney, Cell Line (PMID 28241074)
- Dithiothreitol results in increased positive regulation of stress granule assembly, in Kidney, Cell Line (PMID 28241074)
